Glycolysis / Gluconeogenesis in Corynebacterium glutamicum ATCC 13032
Subsystem of iCW773R, a genome-scale metabolic model of Corynebacterium glutamicum ATCC 13032. It holds 18 reactions and 28 genes.
The model file names no subsystems; reactions are grouped by the subsystem or pathway that their identifiers have in BiGG, VMH, KEGG or MetaCyc, so a group may be only a fragment of its pathway.

1. hexokinase (D-glucose:ATP), EC 2.7.1.2
   ATP + D-Glucose -> ADP + D-Glucose 6-phosphate + H+  (cytosol)
   Genes: CGL_RS10850 [Cgl2185]

2. glucose-6-phosphate isomerase, EC 5.3.1.9
   D-Glucose 6-phosphate <-> D-Fructose 6-phosphate  (cytosol)
   Genes: pgi [Cgl0851]

3. phosphofructokinase, EC 2.7.1.11
   ATP + D-Fructose 6-phosphate -> ADP + D-Fructose 1,6-bisphosphate + H+  (cytosol)
   Genes: Cgl1250

4. fructose-bisphosphate aldolase, EC 4.1.2.13
   D-Fructose 1,6-bisphosphate <-> Dihydroxyacetone phosphate + Glyceraldehyde 3-phosphate  (cytosol)
   Genes: fbaA [Cgl2770]

5. triose-phosphate isomerase, EC 5.3.1.1
   Dihydroxyacetone phosphate <-> Glyceraldehyde 3-phosphate  (cytosol)
   Genes: tpiA [Cgl1586]

6. glyceraldehyde-3-phosphate dehydrogenase, EC 1.2.1.12
   Glyceraldehyde 3-phosphate + NAD+ + Phosphate <-> 3-Phospho-D-glyceroyl phosphate + H+ + NADH  (cytosol)
   Genes: Cgl0937 or gap [Cgl1588]

7. phosphoglycerate kinase, EC 2.7.2.3
   3-Phospho-D-glyceroyl phosphate + ADP <-> 3-Phospho-D-glycerate + ATP  (cytosol)
   Genes: pgk [Cgl1587]

8. phosphoglycerate mutase, EC 5.4.2.12
   3-Phospho-D-glycerate <-> D-Glycerate 2-phosphate  (cytosol)
   Genes: Cgl1058 or CGL_RS11080 [Cgl2236] or CGL_RS11650 [Cgl2350] or cg3506 or CGL_RS02055 [Cgl0402]

9. enolase, EC 4.2.1.11
   D-Glycerate 2-phosphate <-> H2O + Phosphoenolpyruvate  (cytosol)
   Genes: eno [Cgl0974]

10. pyruvate kinase, EC 2.7.1.40
   ADP + H+ + Phosphoenolpyruvate -> ATP + Pyruvate  (cytosol)
   Genes: pyk [Cgl2089] or Cgl2910

11. pyruvate dehydrogenase, EC 1.2.4.1
   CoA + NAD+ + Pyruvate -> Acetyl-CoA + CO2 + NADH  (cytosol)
   Genes: CGL_RS05635 [Cgl1129] and lpdA [Cgl0366] and sucB [Cgl2207] and aceE [Cgl2248]

12. phosphoenolpyruvate synthase, EC 2.7.9.2
   ATP + H2O + Pyruvate -> AMP + 2 H+ + Phosphoenolpyruvate + Phosphate  (cytosol)
   Genes: Cgl0551 and Cgl0553

13. fructose-bisphosphatase, EC 3.1.3.11
   D-Fructose 1,6-bisphosphate + H2O -> D-Fructose 6-phosphate + Phosphate  (cytosol)
   Genes: glpX [Cgl1019]

14. 1,4-alpha-glucan branching enzyme (glycogen -> bglycogen), EC 2.4.1.18
   Glycogen -> branching glycogen  (cytosol)
   Genes: glgB [Cgl1224]

15. glycogen phosphorylase, EC 2.4.1.1
   branching glycogen + Phosphate -> D-Glucose 1-phosphate  (cytosol)
   Genes: Cgl1308 or Cgl2087

16. glucose-1-phosphate adenylyltransferase, EC 2.7.7.27
   ATP + D-Glucose 1-phosphate + H+ -> ADPglucose + Diphosphate  (cytosol)
   Genes: Cgl1118

17. glycogen synthase (ADPGlc), EC 2.4.1.21
   ADPglucose -> ADP + Glycogen + H+  (cytosol)
   Genes: Cgl1117

18. glycogen phosphorylase, EC 2.4.1.1
   Glycogen + Phosphate -> D-Glucose 1-phosphate  (cytosol)
   Genes: Cgl1308 or Cgl2087